Organism: Pseudomonas savastanoi pv. phaseolicola (strain 1448A / Race 6) (Pseudomonas syringae pv. phaseolicola (strain 1448A / Race 6))

Sub-pathway: menaquinol from 1,4-dihydroxy-2-naphthoate
Step 2 of 2: Ubiquinone/menaquinone biosynthesis C-methyltransferase UbiE, gene ubiE (PSPPH_0372), UniProt Q48PJ4, EC 2.1.1.163, 2.1.1.201
  a 2-demethylmenaquinol + S-adenosyl-L-methionine = a menaquinol + S-adenosyl-L-homocysteine + H(+) [RHEA:42640]
  a 2-methoxy-6-(all-trans-polyprenyl)benzene-1,4-diol + S-adenosyl-L-methionine = a 5-methoxy-2-methyl-3-(all-trans-polyprenyl)benzene-1,4-diol + S-adenosyl-L-homocysteine + H(+) [RHEA:28286]
  Function: Methyltransferase required for the conversion of demethylmenaquinol (DMKH2) to menaquinol (MKH2) and the conversion of 2-polyprenyl-6-methoxy-1,4-benzoquinol (DDMQH2) to 2-polyprenyl-3-methyl-6-methoxy-1,4-benzoquinol (DMQH2).
  Evidence for the pathway: by sequence model

Pathway: menaquinone biosynthesis (quinol/quinone metabolism) in Pseudomonas savastanoi pv. phaseolicola (strain 1448A / Race 6) (Pseudomonas syringae pv. phaseolicola (strain 1448A / Race 6)).
